fumarate(2-) (Homo sapiens): relations recorded in HumanCyc
The pairs below are inferred automatically from reactions and complexes. Any citations are for those, not for the pair itself.

fumarate(2-) is used to produce S-succinyl-L-cysteine(2-).
fumarate(2-) reacts with L-cysteine zwitterion; glutathionate(1-).